XK 469
Rattus norvegicus, Comparative Toxicogenomics Database, MeSH C118180

XK 469 results in increased degradation of protein:
- Top2b (PMID 38290791)

Interactions in context:
- XK 469 inhibits the reaction [Daunorubicin results in increased expression of CDKN1A mRNA] (PMID 38290791)
- XK 469 inhibits the reaction [Daunorubicin results in increased phosphorylation of TP53 protein] (PMID 38290791)

Effects on cell and tissue processes:
- XK 469 inhibits the reaction [Daunorubicin results in increased cell death], in Myocytes, Cardiac (PMID 38290791)
